Reaction: sucrose + dTDP + H(+) = dTDP-alpha-D-glucose + keto-D-fructose
Mass and charge balanced.
Compounds:
- sucrose (MNXM1104180; chebi:17992), C12H22O11, charge 0, SMILES OC[C@H]1O[C@@](CO)(O[C@H]2O[C@H](CO)[C@@H](O)[C@H](O)[C@H]2O)[C@@H](O)[C@@H]1O
- dTDP (MNXM152; chebi:58369), C10H13N2O11P2, charge -3, SMILES CC1=CN([C@H]2C[C@H](O)[C@@H](COP(=O)([O-])OP(=O)([O-])[O-])O2)C(=O)NC1=O
- H(+) (MNXM1; mnx:PROTON), H, charge 1, SMILES [H+]
- dTDP-alpha-D-glucose (MNXM1105949; chebi:57477), C16H24N2O16P2, charge -2, SMILES CC1=CN([C@H]2C[C@H](O)[C@@H](COP(=O)([O-])OP(=O)([O-])O[C@H]3O[C@H](CO)[C@@H](O)[C@H](O)[C@H]3O)O2)C(=O)NC1=O
- keto-D-fructose (MNXM1363863; chebi:48095), C6H12O6, charge 0, SMILES O=C(CO)[C@@H](O)[C@H](O)[C@H](O)CO

The same reaction in each source database:
- SABIO-RK: Sucrose + dTDP = D-Fructose + dTDPglucose

Names: sucrose synthase
EC numbers: 2.4.1.13 (sucrose synthase)
Source identifiers: SABIO-RK 13760
MetaNetX MNXR132311
